RHEA:38595: 1,3-di-(9Z-octadecenoyl)-glycerol + H2O = 1-(9Z-octadecenoyl)-sn-glycerol + (9Z)-octadecenoate + H(+)

Left side:
- 1,3-di-(9Z-octadecenoyl)-glycerol [1,3-dioleoylglycerol]: CHEBI:75735; formula C39H72O5, charge 0; SMILES CCCCCCCC/C=C\CCCCCCCC(=O)OCC(O)COC(=O)CCCCCCC/C=C\CCCCCCCC
- H2O [water]: CHEBI:15377; formula H2O, charge 0; SMILES O
Right side:
- 1-(9Z-octadecenoyl)-sn-glycerol [1-oleoyl-sn-glycerol]: CHEBI:75757; formula C21H40O4, charge 0; SMILES CCCCCCCC/C=C\CCCCCCCC(=O)OC[C@@H](O)CO
- (9Z)-octadecenoate [oleate]: CHEBI:30823; formula C18H33O2, charge -1; SMILES CCCCCCCC/C=C\CCCCCCCC(=O)[O-]
- H(+) [hydron]: CHEBI:15378; formula H, charge 1; SMILES [H+]
Reaction SMILES (left to right): CCCCCCCC/C=C\CCCCCCCC(=O)OCC(O)COC(=O)CCCCCCC/C=C\CCCCCCCC.[H]O[H]>>CCCCCCCC/C=C\CCCCCCCC(=O)OC[C@@H](O)CO.CCCCCCCC/C=C\CCCCCCCC(=O)[O-].[H+]
Status: approved, chemically balanced.
Gene Ontology function: GO:0120516 diacylglycerol lipase activity
Specific form of: 1,3-di-(9Z-octadecenoyl)-glycerol + H2O = 1-(9Z-octadecenoyl)-glycerol + (9Z)-octadecenoate + H(+) (RHEA:39939); a 1,3-diacylglycerol + H2O = a 1-acyl-sn-glycerol + a fatty acid + H(+) (RHEA:78147)

Literature: PMID:23066022, PMID:6643478, PMID:1865764, PMID:19800417
